OptFlux repository model iCyc792: arsenate detoxification IV (mycothiol)
Organism: an organism that the file does not name
1 reaction and 1 gene.
The model file names no subsystems; reactions are grouped by the subsystem or pathway that their identifiers have in BiGG, VMH, KEGG or MetaCyc, so a group may be only a fragment of its pathway.

- H2O [cytosol] + ATP [cytosol] + Arsenite [cytosol] -> H+ [cytosol] + ADP [cytosol] + Phosphate [cytosol] + Arsenite [periplasm]. arsenite efflux via ATP hydrolysis (periplasm) (EC 3.6.3.16), encoded by PCC7424_3278.